A human disease entry

[Genes]
- PSAP (prosaposin)

[Pathways]
- Sphingolipid metabolism (hsa00600)
- Lysosome (hsa04142)

This disease is Combined SAP deficiency.
KEGG disease H01239
Also called: Prosaposin deficiency
Category: Congenital disorder of metabolism; Lysosomal storage disease

Combined SAP deficiency is a fatal infantile lysosomal storage disorder with hepatosplenomegaly and severe neurological disease. It is caused by mutations in the PSAP gene leading to absence or non-functionality of the prosaposin protein. Mammalian prosaposin encodes in tandem four small acidic activator proteins (saposins) with specificities for glycosphingolipids hydrolases.

[Parent group]
- Lysosomal storage disease

[Classification]
- Human diseases > Congenital disorders of metabolism > Lysosomal storage diseases
- Human diseases in ICD-11 classification > 05 Endocrine, nutritional or metabolic diseases > Metabolic disorders > Inborn errors of metabolism > 5C56  Lysosomal diseases

[Comment]
- Defects in PSAP saposin-B region are the cause of metachromatic leukodystrophy [DS:H00127]. Defects in PSAP saposin-C region are the cause of atypical Gaucher disease [DS:H00126]. Defects in PSAP saposin-A region are the cause of atypical Krabbe disease [DS:H00135].

[Cross-references]
- ICD-11: 5C56.0Y
- ICD-10: E75.2
- MeSH: C567125
- OMIM: 611721

[References]
- Schnabel D et al. Simultaneous deficiency of sphingolipid activator proteins 1 and 2 is caused by a mutation in the initiation codon of their common gene. J Biol Chem 267:3312-5 (1992) PMID:1371116
- Hulkova H et al. A novel mutation in the coding region of the prosaposin gene leads to a complete deficiency of prosaposin and saposins, and is associated with a complex sphingolipidosis dominated by lactosylceramide accumulation. Hum Mol Genet 10:927-40 (2001) doi:10.1093/hmg/10.9.927
- Sun Y et al. Combined saposin C and D deficiencies in mice lead to a neuronopathic phenotype, glucosylceramide and alpha-hydroxy ceramide accumulation, and altered prosaposin trafficking. Hum Mol Genet 16:957-71 (2007) doi:10.1093/hmg/ddm040
